Organism: Homo sapiens
Source: HPA subcellular, additional location

Members (3):
1. DLGAP4, DVL1, TNFSF13B

Category: Focal adhesion sites;Vesicles